LPS lipid A biosynthesis in Novosphingobium aromaticivorans (strain ATCC 700278 / DSM 12444 / CCUG 56034 / CIP 105152 / NBRC 16084 / F199)

Class: Bacterial outer membrane biogenesis

Member: Bifunctional protein GlmU, gene glmU (Saro_1199), UniProt Q2G929, EC 2.7.7.23, 2.3.1.157
  alpha-D-glucosamine 1-phosphate + acetyl-CoA = N-acetyl-alpha-D-glucosamine 1-phosphate + CoA + H(+) [RHEA:13725]
  N-acetyl-alpha-D-glucosamine 1-phosphate + UTP + H(+) = UDP-N-acetyl-alpha-D-glucosamine + diphosphate [RHEA:13509]
  Cofactors: Mg(2+)
  Location: Cytoplasm
  Function: Catalyzes the last two sequential reactions in the de novo biosynthetic pathway for UDP-N-acetylglucosamine (UDP-GlcNAc). The C-terminal domain catalyzes the transfer of acetyl group from acetyl coenzyme A to glucosamine-1-phosphate (GlcN-1-P) to produce N-acetylglucosamine-1-phosphate (GlcNAc-1-P), which is converted into UDP-GlcNAc by the transfer of uridine 5-monophosphate (from uridine 5-triphosphate), a reaction catalyzed by the N-terminal domain.
  Evidence for the pathway: by sequence model
